Peptidoglycan biosynthesis in Legionella pneumophila (strain Corby)

Class: Cell wall biogenesis

Member: D-alanine--D-alanine ligase, gene ddl (LPC_0529), UniProt A5IAW4, EC 6.3.2.4
  2 D-alanine + ATP = D-alanyl-D-alanine + ADP + phosphate + H(+) [RHEA:11224]
  Cofactors: Mg(2+), Mn(2+)
  Location: Cytoplasm
  Evidence for the pathway: by sequence model
Member: Phospho-N-acetylmuramoyl-pentapeptide-transferase, gene mraY (LPC_0524), UniProt A5IAV9, EC 2.7.8.13
  UDP-N-acetyl-alpha-D-muramoyl-L-alanyl-gamma-D-glutamyl-meso-2,6-diaminopimeloyl-D-alanyl-D-alanine + di-trans,octa-cis-undecaprenyl phosphate = di-trans,octa-cis-undecaprenyl diphospho-N-acetyl-alpha-D-muramoyl-L-alanyl-D-glutamyl-meso-2,6-diaminopimeloyl-D-alanyl-D-alanine + UMP [RHEA:28386]
  Cofactors: Mg(2+)
  Location: Cell inner membrane; Multi-pass membrane protein
  Function: Catalyzes the initial step of the lipid cycle reactions in the biosynthesis of the cell wall peptidoglycan: transfers peptidoglycan precursor phospho-MurNAc-pentapeptide from UDP-MurNAc-pentapeptide onto the lipid carrier undecaprenyl phosphate, yielding undecaprenyl-pyrophosphoryl-MurNAc-pentapeptide, known as lipid I.
  Evidence for the pathway: by sequence model
Member: UDP-N-acetylenolpyruvoylglucosamine reductase, gene murB (LPC_0528), UniProt A5IAW3, EC 1.3.1.98
  UDP-N-acetyl-alpha-D-muramate + NADP(+) = UDP-N-acetyl-3-O-(1-carboxyvinyl)-alpha-D-glucosamine + NADPH + H(+) [RHEA:12248]
  Cofactors: FAD
  Location: Cytoplasm
  Evidence for the pathway: by sequence model
Member: UDP-N-acetylmuramate--L-alanine ligase, gene murC (LPC_0527), UniProt A5IAW2, EC 6.3.2.8
  UDP-N-acetyl-alpha-D-muramate + L-alanine + ATP = UDP-N-acetyl-alpha-D-muramoyl-L-alanine + ADP + phosphate + H(+) [RHEA:23372]
  Location: Cytoplasm
  Function: Cell wall formation.
  Evidence for the pathway: by sequence model
Member: UDP-N-acetylglucosamine--N-acetylmuramyl-(pentapeptide) pyrophosphoryl-undecaprenol N-acetylglucosamine transferase, gene murG (LPC_2487), UniProt A5IGA6, EC 2.4.1.227
  di-trans,octa-cis-undecaprenyl diphospho-N-acetyl-alpha-D-muramoyl-L-alanyl-D-glutamyl-meso-2,6-diaminopimeloyl-D-alanyl-D-alanine + UDP-N-acetyl-alpha-D-glucosamine = di-trans,octa-cis-undecaprenyl diphospho-[N-acetyl-alpha-D-glucosaminyl-(1->4)]-N-acetyl-alpha-D-muramoyl-L-alanyl-D-glutamyl-meso-2,6-diaminopimeloyl-D-alanyl-D-alanine + UDP + H(+) [RHEA:31227]
  Location: Cell inner membrane; Peripheral membrane protein; Cytoplasmic side
  Evidence for the pathway: by sequence model
